Physiome JSim model: HbO.WCM2state_0

MODEL NUMBER: 0239 MODEL NAME: HbO.WCM2state SHORT DESCRIPTION: The Monod-Wyman-Changeux model is used to describe the saturation of hemoglobin with oxygen. Accounts for homotropic cooperative effects on each of the four binding sites. DETAILED DESCRIPTION: The Monod-Wyman-Changeux model was first used to describe indirect interactions of neighboring binding sites (each protomer of a protein has exactly one binding site) on each other (allosteric effect). It uses a simple model where the protein (Hemoglobin) can be found in one of at least two different, reversible, conformational states. The affinity for the ligand (O2) is different for the two conformational states. If a ligand binding to one site causes a confomational change of the protomer then the conformational change occurs for all protomers (binding sites). This model describes homotropic cooperative effects between binding sites but does not take into account heterotropic effects due to different allosteric ligands (ex: 3 ligands where one is an inhibitor and one is an activator for the third ligand). See Notes page for additional information.
SHORTCOMINGS/GENERAL COMMENTS: - Does not take into account heterotropic binding, although the original MWC model does. - Assumes all protomers of the protein are in one of two conformational states and not a mixture. - Does not calculate conc of hemoglobin with 1, 2, 3, 4 binding sites occupied as a function of time.
KEY WORDS: hemoglobin, oxygen, binding, cooperative binding, MWC, Monod-Wyman-Changeux, saturation curve, allosteric protein, Tutorial, Data, Publication
REFERENCES: Monod J, Wyman J, Changeux J: On the Nature of Allosteric Transitions: A Plausible Model Journal of Molecular Biology, 12:88-118, 1965
REVISION HISTORY: Original Author : BEJ Date: 08/26/09 Revised by : BEJ Date:16mar11 : UPdate format
This software was developed with support from NIH grant HL073598. Please cite this grant in any publication for which this software is used and send one reprint to the address given above.


Rules and equations
- cHbR_0 = cHb_0 - cHbT_0
- cHbT_0 = cHb_0 / (1 / L + 1)
- K_R = K_T * c
- Rfrac = (1 + alpha)^n / (L * (1 + c * alpha)^n + (1 + alpha)^n)
- Tfrac = 1 - Rfrac
- Yfrac = (L * c * alpha * (1 + c * alpha)^(n - 1) + alpha * (1 + alpha)^(n - 1)) / (L * (1 + c * alpha)^n + (1 + alpha)^n)
- alpha = time * O2sol / K_R * 1000000

Parameters
K_T = 1 uM; O2sol = 1.46e-06 M/mmHg; cHb_0 = 100 uM; L = 1; n = 4; c = 1